Relations of Homo sapiens DUSP13B in Comparative Toxicogenomics Database, through Pathway Commons
This database curates links between chemicals and genes. Its gene-to-gene pairs are inferred by rule, often only because both genes are linked to the same chemical, so the cited papers may not show a direct effect.

DUSP13B has its expression controlled by PPARA [PMID 19710929].
DUSP13B is affected by 2,3-dimethoxynaphthalene-1,4-dione [PMID 19031421]; 5-aza-2'-deoxycytidine [PMID 23300844]; N-nitrosodimethylamine [PMID 19031421]; S-(1,2-dichlorovinyl)-L-cysteine [PMID 35811015]; aflatoxin B1 [PMID 21641981, 22100608, 23630614, 25378103]; atrazine [PMID 22378314]; benzo[a]pyrene [PMID 21632981, 21871943, 22316170, 26238291]; bisphenol A [PMID 31601247]; cadmium atom [PMID 31738976]; cisplatin [PMID 23300844]; copper(II) sulfate [PMID 19549813]; cyclosporin A [PMID 25562108, 27989131]; formaldehyde [PMID 23649840]; lipopolysaccharide [PMID 35811015]; methapyrilene [PMID 30157460]; methyl methanesulfonate [PMID 23649840]; paracetamol [PMID 26690555]; perfluorohexanesulfonic acid [PMID 25812627]; perfluorooctane-1-sulfonic acid [PMID 25812627]; phorbol 13-acetate 12-myristate [PMID 19031421]; pirinixic acid [PMID 19710929]; silicon dioxide [PMID 25895662]; sunitinib [PMID 31533062]; tris(2-butoxyethyl) phosphate [PMID 29024780]; valproic acid [PMID 29154799].